# hsa-miR-3170

Organism: Homo sapiens
Source: miRTarBase
Content: experimentally tested microRNA to target interactions; genes are those of the organism named

Weak evidence from HITS-CLIP, PMID 19536157 (5):
- FTCD (formimidoyltransferase cyclodeaminase)
- GDE1 (glycerophosphodiester phosphodiesterase 1)
- MGAT5 (alpha-1,6-mannosylglycoprotein 6-beta-N-acetylglucosaminyltransferase)
- NUP42 (nucleoporin 42)
- NUP93 (nucleoporin 93)

Weak evidence from HITS-CLIP, PMID 23313552 (1):
APOL6

Weak evidence from HITS-CLIP, PMID 23824327 (19):
ANKRD33B ATXN3 BMP7 C6orf132 C6orf89 C8orf17 CLN8 CYCS FGF19 KIAA0586 PAK3 RPH3AL SLC38A5 SMCR8 THBS2 TIAL1 TMEM192 ZNF701 ZNF878

Weak evidence from HITS-CLIP, PMID 24906430 (2):
GLI2, MAPK10

Weak evidence from HITS-CLIP, PMID 27418678 (6):
ERVMER34-1, FLVCR1, GPR155, POLL, RAB27A, TMEM245

Weak evidence from HITS-CLIP, PMID 28735896 (1):
SNW1

Weak evidence from PAR-CLIP, PMID 20371350 (5):
HOXC8 RPP14 SLC35E2A UGT2B4 ZRANB3

Weak evidence from PAR-CLIP, PMID 21572407 (7):
- MYO1C (myosin IC)
- SRPRA (SRP receptor subunit alpha)
- CLPP (caseinolytic mitochondrial matrix peptidase proteolytic subunit)
- RIMOC1 (RAB7A interacting MON1-CCZ1 complex subunit 1)
- ZNF8 (zinc finger protein 8)
- PCYT1A (phosphate cytidylyltransferase 1A, choline)
- PUM2 (pumilio RNA binding family member 2)

Weak evidence from PAR-CLIP, PMID 22012620 (9):
- CMBL (carboxymethylenebutenolidase homolog)
- COL9A2 (collagen type IX alpha 2 chain)
- MAP2K2 (mitogen-activated protein kinase kinase 2)
- PHB2 (prohibitin 2)
- RAB13 (RAB13, member RAS oncogene family)
- TMF1 (TATA element modulatory factor 1)
- TNRC6A (trinucleotide repeat containing adaptor 6A)
- TRIM71 (tripartite motif containing 71)
- ZFP14 (ZFP14 zinc finger protein)

Weak evidence from PAR-CLIP, PMID 23446348 (59):
- A1CF (APOBEC1 complementation factor)
- ATP8B1 (ATPase phospholipid transporting 8B1)
- BMP8B (bone morphogenetic protein 8b)
- C3orf62 (chromosome 3 open reading frame 62)
- CACNG1 (calcium voltage-gated channel auxiliary subunit gamma 1)
- CAVIN1 (caveolae associated protein 1)
- CHAF1B (chromatin assembly factor 1 subunit B)
- COQ10B (coenzyme Q10B)
- DEGS1 (delta 4-desaturase, sphingolipid 1)
- DIPK2B (divergent protein kinase domain 2B)
- DIS3L (DIS3 like exosome 3'-5' exoribonuclease)
- DNAJC8 (DnaJ heat shock protein family (Hsp40) member C8)
- DNASE2 (deoxyribonuclease 2, lysosomal)
- FBXL13 (F-box and leucine rich repeat protein 13)
- FGB (fibrinogen beta chain)
- FXYD5 (FXYD domain containing ion transport regulator 5)
- GDPD1 (glycerophosphodiester phosphodiesterase domain containing 1)
- GMPS (guanosine monophosphate synthase)
- GSTK1 (glutathione S-transferase kappa 1)
- H2AC21 (H2A clustered histone 21)
- H3-4 (H3.4 histone, cluster member)
- HACD4 (3-hydroxyacyl-CoA dehydratase 4)
- IFT38 (intraflagellar transport 38)
- ISY1 (ISY1 spliceosome associated protein)
- KCNA7 (potassium voltage-gated channel subfamily A member 7)
- LMOD3 (leiomodin 3)
- LYRM7 (LYR motif containing 7)
- MANEAL (mannosidase endo-alpha like)
- MYPN (myopalladin)
- NDUFV3 (NADH:ubiquinone oxidoreductase subunit V3)
- NKAP (NFKB activating protein)
- NOA1 (nitric oxide associated 1)
- NPFFR1 (neuropeptide FF receptor 1)
- NR2F6 (nuclear receptor subfamily 2 group F member 6)
- NUDT3 (nudix hydrolase 3)
- OTUD6A (OTU deubiquitinase 6A)
- PAQR3 (progestin and adipoQ receptor family member 3)
- PTGR2 (prostaglandin reductase 2)
- RBM28 (RNA binding motif protein 28)
- RCAN3 (regulator of calcineurin 3)
- RDH11 (retinol dehydrogenase 11)
- RESF1 (retroelement silencing factor 1)
- RPL4 (ribosomal protein L4)
- RSL1D1 (ribosomal L1 domain containing 1)
- RTF1 (RTF1 homolog, Paf1/RNA polymerase II complex component)
- SLC25A45 (solute carrier family 25 member 45)
- SLC27A4 (solute carrier family 27 member 4)
- SLC38A7 (solute carrier family 38 member 7)
- SOCS5 (suppressor of cytokine signaling 5)
- SPRING1 (SREBF pathway regulator in golgi 1)
- SYNPO2L (synaptopodin 2 like)
- TCF23 (transcription factor 23)
- TMEM154 (transmembrane protein 154)
- TRIM72 (tripartite motif containing 72)
- TRPV2 (transient receptor potential cation channel subfamily V member 2)
- ZKSCAN4 (zinc finger with KRAB and SCAN domains 4)
- ZNF347 (zinc finger protein 347)
- ZNF491 (zinc finger protein 491)
- ZNF788P (zinc finger family member 788, pseudogene)

Weak evidence from PAR-CLIP, PMID 23592263 (13):
CHAC1 CSTF2 DNAJC10 HDGF MAX MDM4 NAA50 PGPEP1 PRRC2B TMED10 UBE2S UBE4A ZNF24

Weak evidence from PAR-CLIP, PMID 24398324 (1):
- HSPB8 (heat shock protein family B (small) member 8)

Weak evidence from PAR-CLIP, PMID 26701625 (11):
ANP32B C8orf58 CCND1 CDKN1A CPSF7 FOXJ2 JADE2 MEF2D MLX PDLIM5 TNRC18

Weak evidence from PAR-CLIP, PMID 27292025 (5):
MICAL2 RAB5C ADD1 METTL2B FIBCD1
